An enzyme class
Reactions measured:
- H2O + O2 + Xanthine <-> Urate + H2O2
- NAD+ + H2O + Xanthine <-> NADH + H+ + Urate
- NAD+ + H2O + Hypoxanthine <-> NADH + H+ + Xanthine
- H2O + Xanthine + 3-Acetylpyridine-adenine dinucleotide <-> H+ + Urate + Reduced 3-acetylpyridine-adenine dinucleotide
- NADH + H+ + 3-Acetylpyridine-adenine dinucleotide <-> NAD+ + Reduced 3-acetylpyridine-adenine dinucleotide

EC 1.17.1.4, xanthine dehydrogenase (SABIO-RK enzyme)
Other names: xanthine:NAD+ oxidoreductase; NAD+-xanthine dehydrogenase; xanthine-NAD+ oxidoreductase; xanthine/NAD+ oxidoreductase; xanthine oxidoreductase
Class: Oxidoreductases > Acting on -CH(2) groups > With NAD(+) or NADP(+) as acceptor